Calmodulin-dependent kinase II
Class: enzyme
Family: CAMK2 family

Ligands:
1. Endogenous: calmodulin [CALM1|CALM2|CALM3] (activator, activation, non-selective; human)
2. K-252a (inhibitor, inhibition, selective; human; PMID 1659814)
3. KN62 (inhibitor, inhibition; pIC50 6.1; human; PMID 2155222)
4. compound 20 [PMID: 22136433] (inhibitor, inhibition; pIC50 7.1; human; PMID 22136433)